NAD+ + CoA + (S)-Methyl-malonate semialdehyde => NADH + Propanoyl-CoA + CO2 ( Propanoate metabolism )

Organism: Homo sapiens
Source: INOH (Pathway Commons 12) MI0036644

Steps:

(1) Oxidation/reduction
Equation: NAD+ + (S)-Methyl-malonate semialdehyde + CoA <=> NADH + CO2 + Propanoyl-CoA
Takes place in: cell
Catalysed by: ALDH6A1
Where:
  (S)-Methyl-malonate semialdehyde = (S)-methylmalonaldehydic acid
  CoA = coenzyme A
  Propanoyl-CoA = propionyl-CoA
Follows, from another pathway: Propanoyl-CoA + Acceptor = Propenoyl-CoA + Reduced acceptor ( Propanoate metabolism )

Members (1): ALDH6A1